glycine decarboxylation via glycine cleavage system (GO:0004375)
GO-CAM causal activity model. Organism: Schizosaccharomyces pombe.

Activities:
1. glycine dehydrogenase (decarboxylating) activity, enabled by gcv2 [biological aspect of ancestor: GO_REF:0000033]
   glycine (located in mitochondrial matrix) + N(6)-[(R)-lipoyl]-L-lysine residue (located in mitochondrial matrix) => N(6)-[(R)-S(8)-ammoniomethyldihydrolipoyl]-L-lysine(1+) residue (located in mitochondrial matrix)
   occurs in: mitochondrial matrix [GO_REF:0000036]
   part of: glycine decarboxylation via glycine cleavage system [GO_REF:0000033]
2. aminomethyltransferase activity, enabled by gcv1 [sequence similarity: GO_REF:0000024]
   tetrahydrofolate (located in mitochondrial matrix) + N(6)-[(R)-S(8)-ammoniomethyldihydrolipoyl]-L-lysine(1+) residue (located in mitochondrial matrix) => 5,10-methylenetetrahydrofolic acid (located in mitochondrial matrix) [GO_REF:0000024]
   occurs in: mitochondrial matrix [GO_REF:0000036]
   part of: glycine decarboxylation via glycine cleavage system [GO_REF:0000024]
3. lipoate-protein ligase activity, enabled by aim22 [evidence: GO_REF:0000116]
   occurs in: mitochondrial matrix [GO_REF:0000111]
   part of: protein lipoylation [GO_REF:0000111]
   is constitutively upstream of step 4 (gcv3 molecular carrier activity) [evidence: GO_REF:0000116]
4. molecular carrier activity, enabled by gcv3 [author statement without traceable support: GO_REF:0000051]
   N(6)-[(R)-S(8)-ammoniomethyldihydrolipoyl]-L-lysine(1+) residue (located in mitochondrial matrix) => N(6)-[(R)-S(8)-ammoniomethyldihydrolipoyl]-L-lysine(1+) residue (located in mitochondrial matrix) [GO_REF:0000051]
   occurs in: mitochondrial matrix [GO_REF:0000036]
   part of: glycine decarboxylation via glycine cleavage system [GO_REF:0000033]
   provides input for step 5 (dld1 dihydrolipoyl dehydrogenase (NADH) activity) [author statement without traceable support: GO_REF:0000051]
5. dihydrolipoyl dehydrogenase (NADH) activity, enabled by dld1 [biological aspect of ancestor, sequence orthology: GO_REF:0000024, GO_REF:0000033]
   occurs in: mitochondrial matrix [GO_REF:0000036]
   part of: glycine decarboxylation via glycine cleavage system [GO_REF:0000024]

Gene products: aim22, dld1, gcv1, gcv2, gcv3